Small cell lung cancer
Organism: Homo sapiens. WikiPathways WP4658.
Classified as: lung cancer; signaling pathway; lung small cell carcinoma; cancer; cancer pathway; small cell lung carcinoma pathway

Small cell lung carcinoma (SCLC) is a highly malignant cancer of the lung.

Genes altered in small cell lung carcinoma:
1. TP53 is mutated in 70-90% of SCLCs. 
2. RB1 is inactivated in most SCLCs. 
3. PTEN is mutated in 2-10% of SCLCs. 
4. MYC amplifications and amplification of MYC family members is found in 30% of SCLCs. 
5. FHIT protein expression is lost due to loss of heterozygocity (LOH) on chromosome arm 3p found in more than 80% of SCLCs. 

This description was adapted from Wikipedia. 
Phosphorylation sites were added based on information from [PhosphoSitePlus (R)](https://www.phosphosite.org].

Interactions (the order is not curated; it follows the arrows of the diagram):
1. Neuroendochrine endothelial cells -> Primary small cell carcinoma
2. Primary small cell carcinoma -> Metastatic cell carcinoma
3. (LAMA1, COL4A4, LAMA2, LAMA5, LAMB1, LAMC3, LAMB2, LAMA3, COL4A2, LAMA4, LAMB3, COL4A5, COL4A6, LAMC1, FN1, LAMC2, COL4A1, COL4A3, LAMB4) binds (ITGB1, ITGA6, ITGA2, ITGA2B, ITGA3, ITGAV)
4. (ITGB1, ITGA6, ITGA2, ITGA2B, ITGA3, ITGAV) -> PTK2
5. PTK2 -> PIK3R1:PIK3R3:PIK3R2:PIK3CA:PIK3CB:PIK3CD complex
6. PIK3R1:PIK3R3:PIK3R2:PIK3CA:PIK3CB:PIK3CD complex -> PIP3
7. PIP3 -> AKT2:AKT1:AKT3 complex
8. AKT2:AKT1:AKT3 complex -> IKBKG:IKBKB {P at Ser181}:CHUK complex
9. FHIT -> CASP8 (PMID 17328863)
10. CASP8 -> BID
11. BID -> CYCS [mitochondria]
12. CYCS [mitochondria] -> CYCS (catalysed by BAX [mitochondria]; dashed line)
13. (Venetoclax, Oblimersen, Obatoclax) -| BCL2 {+}
14. BCL2 {+} -| BAX [mitochondria]
15. CYCS:APAF1 complex -> CASP9
16. CASP9 -> CASP3
17. CASP3 -> Inhibition of apoptosis (dashed line)
18. PTEN -| PIP3
19. Rimiducid -> CASP9
20. NFKB1:RELA:NFKBIA:NFKBIB complex -> (NFKBIA {P at Ser36, P at Ser32}, NFKBIB) + NFKB1:RELA complex (catalysed by IKBKG:IKBKB {P at Ser181}:CHUK complex)
21. (NFKBIA {P at Ser36, P at Ser32}, NFKBIB) -> [Ubiquitin-mediated proteolysis] (dashed line)
22. Retinoic acid binds RXRA:RARB:RXRB:RXRG complex
23. RXRA:RARB:RXRB:RXRG complex => Interrupted control of cell growth, leading to tumor progression [nucleus] (dashed line)
24. MYC {+}:MAX complex -| ZBTB17 [nucleus]
25. MYC {+}:MAX complex drives transcription or translation of CCND1 [nucleus]
26. MYC {+}:MAX complex drives transcription or translation of (CKS1B, CKS2)
27. ZBTB17 [nucleus] drives transcription or translation of p15 INK4B (CDKN2B) [nucleus]
28. p15 INK4B (CDKN2B) [nucleus] -| CDK6:CDK4:CCND1 complex
29. CDK6:CDK4:CCND1 complex -> RB1 {P at Ser249} [nucleus] (dashed line)
30. RB1 {P at Ser249} [nucleus] is linked to E2F1:E2F2:E2F3 complex
31. E2F1:E2F2:E2F3 complex -> G1/S progression [nucleus] (dashed line)
32. (CKS1B, CKS2) -> SKP1 [nucleus]
33. SKP1 [nucleus] -| CDKN1C:CDKN1B complex
34. CDKN1C:CDKN1B complex -| CDK2 [nucleus]
35. NFKB1:RELA complex drives transcription or translation of (BIRC2, BIRC3, BIRC7, BIRC8, BCL2L1, TRAF2, TRAF3, TRAF4, TRAF5, TRAF6, TRAF1)
36. NFKB1:RELA complex drives transcription or translation of (PTGS2, NOS2)
37. NFKB1:RELA complex drives transcription or translation of CCND1 [nucleus]
38. (BIRC2, BIRC3, BIRC7, BIRC8, BCL2L1, TRAF2, TRAF3, TRAF4, TRAF5, TRAF6, TRAF1) -> Resistance to apoptotic signals [nucleus] (dashed line)
39. (PTGS2, NOS2) -> Angiogenesis [nucleus] (dashed line)
40. CCND1 [nucleus] -> Proliferation [nucleus] (dashed line)
41. DNA damage [nucleus] -> TP53 [nucleus]
42. TP53 [nucleus] drives transcription or translation of (CDKN1A, BAX, DDB2, POLK, BAK1, GADD45G, GADD45A, GADD45B)
43. (CDKN1A, BAX, DDB2, POLK, BAK1, GADD45G, GADD45A, GADD45B) -> Uncontrolled proliferation Increased survival Genomic instability [nucleus] (dashed line)
44. CCNE1:CCNE2:CDK2 complex -> RB1 {P at Ser249} [nucleus]

Genes and proteins (96): RXRA, CKS1B, MYC, CASP8, FHIT, BID, RARB, RXRB, RXRG, TP53, CDKN1A, BAX, DDB2, POLK, BAK1, GADD45G, GADD45A, GADD45B, BCL2, CYCS, APAF1, CASP3, CASP9, CCNE1, CCNE2, CDK2, CDK6, RB1, CDK4, CCND1, E2F1, E2F2, E2F3, SKP1, CDKN1C, CDKN1B, CKS2, MAX, CDKN2B, ZBTB17, LAMA1, COL4A4, LAMA2, LAMA5, LAMB1, LAMC3, LAMB2, LAMA3, COL4A2, LAMA4, LAMB3, COL4A5, COL4A6, LAMC1, FN1, LAMC2, COL4A1, COL4A3, LAMB4, ITGB1, ITGA6, ITGA2, ITGA2B, ITGA3, ITGAV, PIK3R1, PTK2, PIK3R3, PTEN, AKT2, PIK3R2, PIK3CA, AKT1, PIK3CB, AKT3, PIK3CD, IKBKG, IKBKB, CHUK, NFKB1, RELA, NFKBIA, NFKBIB, BIRC2, BIRC3, BIRC7, BIRC8, BCL2L1, TRAF2, TRAF3, TRAF4, TRAF5, TRAF6, TRAF1, PTGS2, NOS2

Metabolites: Rimiducid, Venetoclax, Retinoic acid, PIP3, Oblimersen, Obatoclax

Linked pathways: Cell cycle; p53 signaling pathway; Ubiquitin-mediated proteolysis
Notes on components:
- CCNE1: CCNE1; cyclin E
- CCNE2: CCNE2; cyclin E
- CDK2: CDK2; cyclin-dependent kinase 2 [EC:2.7.1.-]
- CDK6: CDK6; cyclin-dependent kinase 6 [EC:2.7.1.-]
- CDK4: CDK4; cyclin-dependent kinase 4 [EC:2.7.1.-]
- CCND1: CCND3; cyclin D3
- E2F1: E2F1; E2F transcription factor 1
- E2F2: E2F2; E2F transcription factor 2
- E2F3: E2F3; E2F transcription factor 3
- CDKN1C: CDKN1A; cyclin-dependent kinase inhibitor 1A (p21 Cip1)
- CDKN1B: CDKN1A; cyclin-dependent kinase inhibitor 1A (p21 Cip1)
- PTK2: PTK2; PTK2 protein tyrosine kinase 2 [EC:2.7.1.112
References:
- KEGG small cell lung cancer https://www.kegg.jp/dbget-bin/www_bget?pathway+map05222. KEGG Pathway map05222
- Deng WG et al. (2007) Induction of apoptosis by tumor suppressor FHIT via death receptor signaling pathway in human lung cancer cells. Biochem Biophys Res Commun. PMID 17328863
- Hornbeck PV et al. (2015) PhosphoSitePlus, 2014: mutations, PTMs and recalibrations. Nucleic Acids Res. PMID 25514926